CRLF2 (Homo sapiens): relations recorded in Comparative Toxicogenomics Database

CRLF2 is affected by Arsenic [PMID 24675094]; bisphenol A [PMID 25181051, 31715268]; butanal [PMID 26079696]; fragrance [PMID 24768652]; nickel atom [PMID 24768652]; nickel dichloride [PMID 26044615].